SLC7A1 transporter for L-homoarginine (Human)
GO-CAM causal activity model. Organism: Homo sapiens.

Activities:
1. monoatomic cation transmembrane transporter activity, enabled by SLC7A1 [GO_REF:0000024]
   L-homoarginine(1+) (located in extracellular region) => L-homoarginine(1+) (located in cytosol) [GO_REF:0000024]
   occurs in: plasma membrane [PMID 28112518]
   part of: monoatomic cation transmembrane transport [GO_REF:0000024]

Gene products: SLC7A1